OptFlux repository model iCyh755: Selenocompound metabolism
Organism: an organism that the file does not name
1 reaction and 1 gene.
The model file names no subsystems; reactions are grouped by the subsystem or pathway that their identifiers have in BiGG, VMH, KEGG or MetaCyc, so a group may be only a fragment of its pathway.

reaction | equation | compartment | EC | gene rule | PMID
rxn02569: ATP:selenide, water phosphotransferase | H2O + ATP + Selenide <-> 2 H+ + Phosphate + AMP + Selenophosphate | cytosol | 2.7.9.3 | Cyan8802_3482 | -